Relations of Homo sapiens NPL in Comparative Toxicogenomics Database, through Pathway Commons
Gene-to-gene relations here were derived automatically, often by joining two papers through a shared chemical. They need not mean that one gene acts on the other.

NPL has its expression controlled by NOG [PMID 27188386].
NPL is affected by (-)-demecolcine [PMID 23649840]; 2,4,6-tribromophenol [PMID 31675489]; 3,3',5,5'-tetrabromobisphenol A [PMID 31675489]; 4,4'-sulfonyldiphenol [PMID 31601247]; CGP 52608 [PMID 28238834]; N(alpha)-methyl-L-tryptophan [PMID 31054353]; Vincristine [PMID 23649840]; aflatoxin B1 [PMID 27153756]; aldehyde [PMID 25014914]; atrazine [PMID 22378314]; bisphenol A [PMID 22576693, 30816183, 31601247, 32528016, 32622090, 34947998]; butanal [PMID 26079696]; cisplatin [PMID 27392435]; crocidolite asbestos [PMID 25351596]; cyclosporin A [PMID 20106945, 27989131]; dorsomorphin [PMID 27188386]; endosulfan [PMID 28108160, 30090376]; entinostat [PMID 27188386]; ethyl methanesulfonate [PMID 23649840]; formaldehyde [PMID 23649840]; isotretinoin [PMID 20436886]; methyl methanesulfonate [PMID 23649840]; methylmercury chloride [PMID 28001369]; nickel sulfate [PMID 16780908]; pentanal [PMID 26079696].
NPL is affected by perfluorooctane-1-sulfonic acid [PMID 25812627]; perfluorooctanoic acid [PMID 25812627]; propanal [PMID 26079696]; sodium dichromate [PMID 17685462]; sunitinib [PMID 31533062]; trichostatin A [PMID 15901671, 24935251]; valproic acid [PMID 15901671, 20546886, 23179753, 24383497, 24935251, 25192806 and 4 more].
NPL is in a complex with RORA.